# zgc:112263, zgc:112263 (Danio rerio)

Lipid-related gene in the LIPID MAPS Proteome Database (LMP012003). Gene ID 554145. UniProt B8JJK4.

Synonyms: im:7139490
Catalytic Activity: A very-long-chain acyl-CoA + malonyl-CoA = CoA + a very-long-chain 3-oxoacyl-CoA + CO(2).
Similarity: Belongs to the ELO family.
GO function: transferase activity (IEA)
GO process: fatty acid biosynthetic process (IEA)
GO component: integral component of membrane (IEA)
Domains: ELO family